Organism: Pseudoalteromonas atlantica (strain T6c / ATCC BAA-1087)

Sub-pathway: L-histidine from 5-phospho-alpha-D-ribose 1-diphosphate
Step 4 of 9: 1-(5-phosphoribosyl)-5-[(5-phosphoribosylamino)methylideneamino] imidazole-4-carboxamide isomerase, gene hisA (Patl_2885), UniProt Q15RU5, EC 5.3.1.16
  1-(5-phospho-beta-D-ribosyl)-5-[(5-phospho-beta-D-ribosylamino)methylideneamino]imidazole-4-carboxamide = 5-[(5-phospho-1-deoxy-D-ribulos-1-ylimino)methylamino]-1-(5-phospho-beta-D-ribosyl)imidazole-4-carboxamide [RHEA:15469]
  Location: Cytoplasm
  Evidence for the pathway: by sequence model
Step 5 of 9: Imidazole glycerol phosphate synthase subunit HisF, gene hisF (Patl_2887), UniProt Q15RU3, EC 4.3.2.10
  5-[(5-phospho-1-deoxy-D-ribulos-1-ylimino)methylamino]-1-(5-phospho-beta-D-ribosyl)imidazole-4-carboxamide + L-glutamine = D-erythro-1-(imidazol-4-yl)glycerol 3-phosphate + 5-amino-1-(5-phospho-beta-D-ribosyl)imidazole-4-carboxamide + L-glutamate + H(+) [RHEA:24793]
  Location: Cytoplasm
  Function: IGPS catalyzes the conversion of PRFAR and glutamine to IGP, AICAR and glutamate. The HisF subunit catalyzes the cyclization activity that produces IGP and AICAR from PRFAR using the ammonia provided by the HisH subunit.
  Evidence for the pathway: by sequence model
Step 6 of 9: Histidine biosynthesis bifunctional protein HisB, gene hisB (Patl_2883), UniProt Q15RU7, EC 3.1.3.15, 4.2.1.19
  D-erythro-1-(imidazol-4-yl)glycerol 3-phosphate = 3-(imidazol-4-yl)-2-oxopropyl phosphate + H2O [RHEA:11040]
  L-histidinol phosphate + H2O = L-histidinol + phosphate [RHEA:14465]
  Cofactors: Mg(2+), Zn(2+)
  Location: Cytoplasm
  Evidence for the pathway: by sequence model
Step 7 of 9: Histidinol-phosphate aminotransferase, gene hisC (Patl_2882), UniProt Q15RU8, EC 2.6.1.9
  L-histidinol phosphate + 2-oxoglutarate = 3-(imidazol-4-yl)-2-oxopropyl phosphate + L-glutamate [RHEA:23744]
  Cofactors: pyridoxal 5'-phosphate
  Evidence for the pathway: by sequence model
Step 8 of 9: Histidine biosynthesis bifunctional protein HisB, gene hisB (Patl_2883), UniProt Q15RU7, EC 3.1.3.15, 4.2.1.19
  D-erythro-1-(imidazol-4-yl)glycerol 3-phosphate = 3-(imidazol-4-yl)-2-oxopropyl phosphate + H2O [RHEA:11040]
  L-histidinol phosphate + H2O = L-histidinol + phosphate [RHEA:14465]
  Cofactors: Mg(2+), Zn(2+)
  Location: Cytoplasm
  Evidence for the pathway: by sequence model

Pathway: L-histidine biosynthesis (amino-acid biosynthesis) in Pseudoalteromonas atlantica (strain T6c / ATCC BAA-1087).
